DIPK
Organism: Homo sapiens
Source: UniProt family, family

Members (5):
- DIPK1A, DIPK1B, DIPK1C, DIPK2A, DIPK2B